Pathway figure: Ras signaling networks and their oncogenic impact
Paper: RESEARCH CHALLENGES IN STAGE III AND IV RAS-ASSOCIATED CANCERS: A Narrative Review of the Complexities and Functions of the Family of RAS Genes and Ras Proteins in Housekeeping and Tumorigenesis. Richard A. McDonald, et al. Biology (Basel). 2025 Aug;14(8). PMC12383533, F5
Possible Homo sapiens genes, matched automatically to the figure's text: GRB2, TF, GLI1, TIAM1, SLC25A1
Possible Mus musculus genes, matched automatically to the figure's text: Grb2, ras, Gli1, Tiam1, Slc25a1

Caption: Ras signaling networks and their oncogenic impact. Upon the activation of receptor tyrosine kinases (RTKs), Ras initiates multiple signaling cascades that influence various cellular functions. Adaptor protein GRB2 binds SOS, a guanine nucleotide exchange factor (GEF), forming a complex that facilitates GDP–GTP exchange on Ras. This figure illustrates key pathways: Mutant KRasG12D enhances SLC25A1 expression via the GLI1 transcription factor, promoting pancreatic tumorigenesis (purple boxes). In this context, the arrow from GLI1 to SLC25A1 reflects transcriptional activation, consistent with GLI1’s role as a nuclear transcription factor. Ras stimulates phospholipase C epsilon (PLCε), converting phosphatidylcholine inositol 4,5-bisphosphate (PIP2) into second messengers diacylglycerol (DAG) and inositol 1,4,5-trisphosphate (IP3), leading to intracellular Ca2+ release and activation of protein kinase C (PKC), which regulates secretion, ion conductance, gene expression, and cell proliferation (yellow boxes). Ras activates Tiam1, modulating Rac1 activity, which subsequently activates PAK1, influencing actin cytoskeletal reorganization, cell survival, proliferation, and motility (indicated by light blue boxes). Ras interacts with RalGEF and Ral proteins, regulating cell growth and survival, which has implications for cancer development (green boxes). Ras associates with RIN and RAB GTPases, regulating protein transport along endocytic and exocytic pathways (red boxes). Upon Ras activation, Nore1 may induce cell cycle arrest and apoptosis, suppressing tumor cell growth. Ras activates Afadin, facilitating the formation of adherent junctions during embryogenesis and modulating signal transduction, migration, invasion, and apoptosis in cancer progression (bright orange box)
